Caption: Translocations occur by breakage and illegitimate joining of distinct genomic regions (shown in orange and green) either within the same chromosome or on separate chromosomes. Multiple pathways contribute to the formation of translocations. In one pathway, androgen receptor (AR) binds to its target sites in the genome upon stimulation by androgen. Binding of AR induces local chromatin remodeling and leads to spatial association of multiple AR target sites, possibly making these regions susceptible to breakage. Upon genotoxic stress such as irradiation, AR recruits the activation-induced cytidine deaminase AID, which is capable of inducing DNA double-strand breaks. In a second pathway, ORF2, which is overex-pressed in cancer cells, associates with target sites in the genome in response to androgen signaling and induces double-strand breaks. Determinants of ORF2 expression and targeting are unknown. Juxtaposed chromosomes containing persistent double-strand breaks induced by either mechanism are prone to translocation. Such translocations may contribute to tumorigenesis.
Paper: The Dangers of Transcription. Stephan Mathas, et al. Cell. 2009 Dec 11;139(6):1047-1049. PMC6312720, F1
Pathway figure: Pathways to Cancer Translocations
